Relations of Homo sapiens ALDH7A1 in Recon X, through Pathway Commons
These relations were computed from reaction records, so a cited paper may support only one of the underlying steps.

ALDH7A1 catalyses a step that follows the step catalysed by ABCD1 [PMID 9866202, 10521434, 14598172, 16489927]; ACAA1 [PMID 3597357, 4062874, 10453733, 10502673, 11047755]; ACAA2 [PMID 3597357, 4062874, 10453733, 10502673, 11047755, 12654921 and 2 more]; ACADM [PMID 12654921, 20195903, 20490924]; ACO1 [PMID 9866202, 10419470, 10521434, 16489927, 17244191, 17244192]; ACO2 [PMID 9866202, 10419470, 10521434, 16489927, 17244191, 17244192]; ACSL1 [PMID 9784915, 9799565, 9862787, 11368003]; ACSL3 [PMID 9784915, 9799565, 9862787, 11368003]; ACSL4 [PMID 9784915, 9799565, 9862787, 11368003]; ACSL5 [PMID 9784915, 9799565, 9862787, 11368003]; ADH1A [PMID 2296157, 6487654, 9823300, 11762128, 12071861, 12592711 and 2 more]; ADH1B [PMID 2296157, 6487654, 9823300, 11762128, 12071861, 12592711 and 2 more]; ADH1C [PMID 2296157, 6487654, 9823300, 11762128, 12071861, 12592711 and 2 more]; ADH4 [PMID 2296157, 6487654, 9823300, 11762128, 12071861, 12592711 and 2 more]; ADH5 [PMID 2296157, 6487654, 9823300, 11762128, 12071861, 12592711 and 2 more]; ADH6 [PMID 2296157, 6487654, 9823300, 11762128, 12071861, 12592711 and 2 more]; ADH7 [PMID 2296157, 6487654, 9823300, 11762128, 12071861, 12592711 and 2 more]; ADHFE1 [PMID 2296157, 6487654, 9799565, 9823300, 9862787, 11368003 and 5 more]; AKR1A1 [PMID 11003211, 12616643, 14576493, 19382904, 19382905]; AKR7A2 [PMID 2296157, 6487654, 9823300, 12071861, 15987839]; ALDH1A3 [PMID 2396980, 3578517, 5498429, 9160046, 12616643, 15843442]; ALDH3A1 [PMID 2396980, 3578517, 5498429, 9160046, 12616643, 15843442]; ALDH3B1 [PMID 2396980, 3578517, 5498429, 9160046, 12616643, 15843442]; ALDH3B2 [PMID 2396980, 3578517, 5498429, 9160046, 12616643, 15843442]; ALDOB [PMID 2996495, 6284103, 6298387, 11434452].
ALDH7A1 catalyses a step that follows the step catalysed by ALDOC [PMID 2996495, 6284103, 6298387, 11434452]; AOC1 [PMID 2071588, 8920635, 9653080, 9884322, 9924972, 10344773 and 4 more]; AOC2 [PMID 4156831, 8920635, 9653080, 9884322, 9924972, 15035803 and 2 more]; AOC3 [PMID 4156831, 8920635, 9653080, 9884322, 9924972, 12586697 and 3 more]; CFAP410 [PMID 340460, 2115809, 2923620, 3338458, 8401296, 8549872 and 7 more]; COX4I1 [PMID 10453733, 10869362, 11047755, 12241082]; COX4I2 [PMID 10453733, 10869362, 11047755, 12241082]; COX5A [PMID 10453733, 10869362, 11047755, 12241082]; COX5B [PMID 10453733, 10869362, 11047755, 12241082]; COX6A1 [PMID 10453733, 10869362, 11047755, 12241082]; COX6A2 [PMID 10453733, 10869362, 11047755, 12241082]; COX6B1 [PMID 10453733, 10869362, 11047755, 12241082]; COX6B2 [PMID 10453733, 10869362, 11047755, 12241082]; COX6C [PMID 10453733, 10869362, 11047755, 12241082]; COX7A1 [PMID 10453733, 10869362, 11047755, 12241082]; COX7A2 [PMID 10453733, 10869362, 11047755, 12241082]; COX7A2L [PMID 10453733, 10869362, 11047755, 12241082]; COX7B [PMID 10453733, 10869362, 11047755, 12241082]; COX7B2 [PMID 10453733, 10869362, 11047755, 12241082]; COX7C [PMID 10453733, 10869362, 11047755, 12241082]; COX8A [PMID 10453733, 10869362, 11047755, 12241082]; COX8C [PMID 10453733, 10869362, 11047755, 12241082]; CROT [PMID 4452359, 6137188, 7567999, 7834997, 8962082, 11750882]; CYC1 [PMID 10453733, 11047755]; CYP27A1 [PMID 1591235, 9660774].
ALDH7A1 catalyses a step that follows the step catalysed by CYP2E1 [PMID 10620320, 12616643, 17084996, 17084997]; DHODH [PMID 9693067, 10453733, 10727948, 11047755]; DHRS4 [PMID 8847485, 9799565, 9862787, 11368003]; ECHS1 [PMID 12654921, 20195903, 20490924]; ECI1 [PMID 7775433, 11356164, 12654921]; ECI2 [PMID 7775433, 11356164, 12654921]; ENTPD1 [PMID 3081514, 10453733, 11047755]; ENTPD3 [PMID 3081514, 10453733, 11047755]; ENTPD8 [PMID 3081514, 10453733, 11047755]; ETFDH [PMID 10444348, 10453733, 11047755, 12049629]; FASN [PMID 5487878, 6338006, 6379302, 8155713, 9538213, 11182138]; GPT [PMID 9866202, 10521434, 16489927]; GPT2 [PMID 9866202, 10521434, 16489927]; HADH [PMID 12654921, 20195903, 20490924]; HADHB [PMID 3597357, 4062874, 10453733, 10502673, 11047755]; IDH1 [PMID 9866202, 10521434, 16489927]; IDH2 [PMID 8187868, 9866202, 10521434, 12234803, 16489927]; IREB2 [PMID 9866202, 10419470, 10521434, 16489927, 17244191, 17244192]; LEFTY1 [PMID 3597357, 9214289, 10453733, 11047755]; MAOA [PMID 4156831, 8920635, 9653080, 9884322, 9924972, 15035803 and 2 more]; MAOB [PMID 4156831, 8920635, 9653080, 9884322, 9924972, 15035803 and 2 more]; MARK1 [PMID 340460, 2115809, 2923620, 3338458, 8401296, 8549872 and 7 more]; MECR [PMID 4452359, 6137188, 7567999, 7834997, 8962082, 11750882]; MYO5B [PMID 3597357, 4062874, 10453733, 10502673, 11047755]; NDUFA1 [PMID 7180843, 10453733, 11047755, 19185523, 19185524].
ALDH7A1 catalyses a step that follows the step catalysed by NDUFA10 [PMID 7180843, 10453733, 11047755, 19185523, 19185524]; NDUFA11 [PMID 7180843, 10453733, 11047755, 19185523, 19185524]; NDUFA12 [PMID 7180843, 10453733, 11047755, 19185523, 19185524]; NDUFA13 [PMID 7180843, 10453733, 11047755, 19185523, 19185524]; NDUFA2 [PMID 7180843, 10453733, 11047755, 19185523, 19185524]; NDUFA3 [PMID 7180843, 10453733, 11047755, 19185523, 19185524]; NDUFA4 [PMID 7180843, 10453733, 11047755, 19185523, 19185524]; NDUFA5 [PMID 7180843, 10453733, 11047755, 19185523, 19185524]; NDUFA6 [PMID 7180843, 10453733, 11047755, 19185523, 19185524]; NDUFA7 [PMID 7180843, 10453733, 11047755, 19185523, 19185524]; NDUFA8 [PMID 7180843, 10453733, 11047755, 19185523, 19185524]; NDUFA9 [PMID 7180843, 10453733, 11047755, 19185523, 19185524]; NDUFAB1 [PMID 7180843, 10453733, 11047755, 19185523, 19185524]; NDUFB1 [PMID 7180843, 10453733, 11047755, 19185523, 19185524]; NDUFB10 [PMID 7180843, 10453733, 11047755, 19185523, 19185524]; NDUFB2 [PMID 7180843, 10453733, 11047755, 19185523, 19185524]; NDUFB3 [PMID 7180843, 10453733, 11047755, 19185523, 19185524]; NDUFB4 [PMID 7180843, 10453733, 11047755, 19185523, 19185524]; NDUFB5 [PMID 7180843, 10453733, 11047755, 19185523, 19185524]; NDUFB6 [PMID 7180843, 10453733, 11047755, 19185523, 19185524]; NDUFB7 [PMID 7180843, 10453733, 11047755, 19185523, 19185524]; NDUFB8 [PMID 7180843, 10453733, 11047755, 19185523, 19185524]; NDUFB9 [PMID 7180843, 10453733, 11047755, 19185523, 19185524]; NDUFC1 [PMID 7180843, 10453733, 11047755, 19185523, 19185524]; NDUFC2 [PMID 7180843, 10453733, 11047755, 19185523, 19185524].
ALDH7A1 catalyses a step that follows the step catalysed by NDUFS1 [PMID 7180843, 10453733, 11047755, 19185523, 19185524]; NDUFS2 [PMID 7180843, 10453733, 11047755, 19185523, 19185524]; NDUFS3 [PMID 7180843, 10453733, 11047755, 19185523, 19185524]; NDUFS4 [PMID 7180843, 10453733, 11047755, 19185523, 19185524]; NDUFS5 [PMID 7180843, 10453733, 11047755, 19185523, 19185524]; NDUFS6 [PMID 7180843, 10453733, 11047755, 19185523, 19185524]; NDUFS7 [PMID 7180843, 10453733, 11047755, 19185523, 19185524]; NDUFS8 [PMID 7180843, 10453733, 11047755, 19185523, 19185524]; NDUFV1 [PMID 7180843, 10453733, 11047755, 19185523, 19185524]; NDUFV2 [PMID 7180843, 10453733, 11047755, 19185523, 19185524]; NDUFV3 [PMID 7180843, 10453733, 11047755, 19185523, 19185524]; PANK1 [PMID 1121274, 1679347, 3194209, 6378901, 8241273, 12654921]; PANK2 [PMID 1121274, 1679347, 3194209, 6378901, 8241273, 12654921]; PANK3 [PMID 1121274, 1679347, 3194209, 6378901, 8241273, 12654921]; PANK4 [PMID 1121274, 1679347, 3194209, 6378901, 8241273, 12654921]; PECR [PMID 4452359, 6137188, 7567999, 7834997, 8962082, 11750882]; PFKL [PMID 340460, 2115809, 2923620, 3338458, 8401296, 8549872 and 7 more]; PFKM [PMID 340460, 2115809, 2923620, 3338458, 8401296, 8549872 and 7 more]; PFKP [PMID 340460, 2115809, 2923620, 3338458, 8401296, 8549872 and 7 more]; PTGR3 [PMID 2296157, 6487654, 9823300, 11762128, 12071861, 12592711 and 2 more]; PYCR1 [PMID 3597357, 9214289, 10453733, 11047755]; PYCR2 [PMID 3597357, 9214289, 10453733, 11047755]; PYCR3 [PMID 3597357, 9214289, 10453733, 11047755]; QDPR [PMID 9866202, 10521434, 15263083, 16489927, 16511074]; SLC25A21 [PMID 2160277, 11083877].
ALDH7A1 catalyses a step that follows the step catalysed by TUBA8 [PMID 7775433, 11356164, 12654921]; TUSC3 [PMID 7180843, 10453733, 11047755, 19185523, 19185524]; UQCR10 [PMID 10453733, 11047755]; UQCR11 [PMID 10453733, 11047755]; UQCRB [PMID 10453733, 11047755]; UQCRC1 [PMID 10453733, 11047755]; UQCRC2 [PMID 10453733, 11047755]; UQCRFS1 [PMID 10453733, 11047755]; UQCRH [PMID 10453733, 11047755]; UQCRQ [PMID 10453733, 11047755].
ALDH7A1 catalyses a step that precedes the step catalysed by AACS [PMID 10843999, 12616643, 12623130]; ABCD1 [PMID 9866202, 10521434, 14598172, 16489927]; ACAA1 [PMID 3597357, 4062874, 10453733, 10502673, 11047755]; ACAA2 [PMID 3597357, 4062874, 10453733, 10502673, 11047755, 12654921 and 2 more]; ACADM [PMID 1730577, 1912723, 7318031, 12654921, 20195903, 20490924]; ACO1 [PMID 9866202, 10419470, 10521434, 16489927, 17244191, 17244192]; ACO2 [PMID 9866202, 10419470, 10521434, 16489927, 17244191, 17244192]; ACSL1 [PMID 9784915, 9799565, 9862787, 11368003]; ACSL3 [PMID 9784915, 9799565, 9862787, 11368003]; ACSL4 [PMID 9784915, 9799565, 9862787, 11368003]; ACSL5 [PMID 9784915, 9799565, 9862787, 11368003]; ACSS2 [PMID 10843999, 12616643, 12623130]; ACY1 [PMID 9518469, 12616643]; ACY3 [PMID 8252036, 10837925, 12616643]; ADHFE1 [PMID 9799565, 9862787, 11368003]; AQP9 [PMID 2296157, 6487654, 9733774, 12096044, 15987839, 16126913]; CANT1 [PMID 12234496, 12600208, 15652174, 16752921, 17095758]; CFAP410 [PMID 340460, 2115809, 2923620, 3338458, 8401296, 8549872 and 7 more]; COX4I1 [PMID 10453733, 10869362, 11047755, 12241082]; COX4I2 [PMID 10453733, 10869362, 11047755, 12241082]; COX5A [PMID 10453733, 10869362, 11047755, 12241082]; COX5B [PMID 10453733, 10869362, 11047755, 12241082]; COX6A1 [PMID 10453733, 10869362, 11047755, 12241082]; COX6A2 [PMID 10453733, 10869362, 11047755, 12241082]; COX6B1 [PMID 10453733, 10869362, 11047755, 12241082].
ALDH7A1 catalyses a step that precedes the step catalysed by COX6B2 [PMID 10453733, 10869362, 11047755, 12241082]; COX6C [PMID 10453733, 10869362, 11047755, 12241082]; COX7A1 [PMID 10453733, 10869362, 11047755, 12241082]; COX7A2 [PMID 10453733, 10869362, 11047755, 12241082]; COX7A2L [PMID 10453733, 10869362, 11047755, 12241082]; COX7B [PMID 10453733, 10869362, 11047755, 12241082]; COX7B2 [PMID 10453733, 10869362, 11047755, 12241082]; COX7C [PMID 10453733, 10869362, 11047755, 12241082]; COX8A [PMID 10453733, 10869362, 11047755, 12241082]; COX8C [PMID 10453733, 10869362, 11047755, 12241082]; CROT [PMID 4452359, 6137188, 7567999, 7834997, 8962082, 11750882]; CYB5D1 [PMID 2296157, 6487654, 15987839, 18831974]; CYC1 [PMID 10453733, 11047755]; CYP27A1 [PMID 1591235, 9660774]; DHODH [PMID 9693067, 10453733, 10727948, 11047755]; DHRS4 [PMID 8847485, 9799565, 9862787, 11368003]; ECHS1 [PMID 1730577, 1912723, 7318031, 12654921, 20195903, 20490924]; ECI1 [PMID 7775433, 11356164, 12654921]; ECI2 [PMID 7775433, 11356164, 12654921]; ENTPD1 [PMID 3081514, 10453733, 11047755]; ENTPD3 [PMID 3081514, 10453733, 11047755]; ENTPD8 [PMID 3081514, 10453733, 11047755]; ETFDH [PMID 10444348, 10453733, 11047755, 12049629]; FAM227B [PMID 448355, 487087, 12586697]; FASN [PMID 5487878, 6338006, 6379302, 8155713, 9538213, 11182138].
ALDH7A1 catalyses a step that precedes the step catalysed by GALK1 [PMID 448355, 487087, 12586697]; GPT [PMID 9866202, 10521434, 16489927]; GPT2 [PMID 9866202, 10521434, 16489927]; HADH [PMID 12654921, 20195903, 20490924]; HADHB [PMID 3597357, 4062874, 10453733, 10502673, 11047755]; IDH1 [PMID 9866202, 10521434, 16489927]; IDH2 [PMID 8187868, 9866202, 10521434, 12234803, 16489927]; IDH3A [PMID 9866202, 10521434, 10601238, 14555658, 16489927]; IDH3B [PMID 9866202, 10521434, 10601238, 14555658, 16489927]; IDH3G [PMID 9866202, 10521434, 10601238, 14555658, 16489927]; IREB2 [PMID 9866202, 10419470, 10521434, 16489927, 17244191, 17244192]; LDHA [PMID 2296157, 2440048, 6487654, 11377399, 15240094, 15987839]; LDHAL6A [PMID 2296157, 2440048, 6487654, 11377399, 15240094, 15987839]; LDHAL6B [PMID 2296157, 2440048, 6487654, 11377399, 15240094, 15987839]; LDHB [PMID 2296157, 2440048, 6487654, 11377399, 15240094, 15987839]; LDHD [PMID 2296157, 6487654, 11955284, 12127981, 15987839]; LEFTY1 [PMID 3597357, 9214289, 10453733, 11047755]; MARK1 [PMID 340460, 2115809, 2923620, 3338458, 8401296, 8549872 and 7 more]; MECR [PMID 4452359, 6137188, 7567999, 7834997, 8962082, 11750882]; MYO5B [PMID 3597357, 4062874, 10453733, 10502673, 11047755]; NDUFA1 [PMID 7180843, 10453733, 11047755, 19185523, 19185524]; NDUFA10 [PMID 7180843, 10453733, 11047755, 19185523, 19185524]; NDUFA11 [PMID 7180843, 10453733, 11047755, 19185523, 19185524]; NDUFA12 [PMID 7180843, 10453733, 11047755, 19185523, 19185524]; NDUFA13 [PMID 7180843, 10453733, 11047755, 19185523, 19185524].
ALDH7A1 catalyses a step that precedes the step catalysed by NDUFA2 [PMID 7180843, 10453733, 11047755, 19185523, 19185524]; NDUFA3 [PMID 7180843, 10453733, 11047755, 19185523, 19185524]; NDUFA4 [PMID 7180843, 10453733, 11047755, 19185523, 19185524]; NDUFA5 [PMID 7180843, 10453733, 11047755, 19185523, 19185524]; NDUFA6 [PMID 7180843, 10453733, 11047755, 19185523, 19185524]; NDUFA7 [PMID 7180843, 10453733, 11047755, 19185523, 19185524]; NDUFA8 [PMID 7180843, 10453733, 11047755, 19185523, 19185524]; NDUFA9 [PMID 7180843, 10453733, 11047755, 19185523, 19185524]; NDUFAB1 [PMID 7180843, 10453733, 11047755, 19185523, 19185524]; NDUFB1 [PMID 7180843, 10453733, 11047755, 19185523, 19185524]; NDUFB10 [PMID 7180843, 10453733, 11047755, 19185523, 19185524]; NDUFB2 [PMID 7180843, 10453733, 11047755, 19185523, 19185524]; NDUFB3 [PMID 7180843, 10453733, 11047755, 19185523, 19185524]; NDUFB4 [PMID 7180843, 10453733, 11047755, 19185523, 19185524]; NDUFB5 [PMID 7180843, 10453733, 11047755, 19185523, 19185524]; NDUFB6 [PMID 7180843, 10453733, 11047755, 19185523, 19185524]; NDUFB7 [PMID 7180843, 10453733, 11047755, 19185523, 19185524]; NDUFB8 [PMID 7180843, 10453733, 11047755, 19185523, 19185524]; NDUFB9 [PMID 7180843, 10453733, 11047755, 19185523, 19185524]; NDUFC1 [PMID 7180843, 10453733, 11047755, 19185523, 19185524]; NDUFC2 [PMID 7180843, 10453733, 11047755, 19185523, 19185524]; NDUFS1 [PMID 7180843, 10453733, 11047755, 19185523, 19185524]; NDUFS2 [PMID 7180843, 10453733, 11047755, 19185523, 19185524]; NDUFS3 [PMID 7180843, 10453733, 11047755, 19185523, 19185524]; NDUFS4 [PMID 7180843, 10453733, 11047755, 19185523, 19185524].
ALDH7A1 catalyses a step that precedes the step catalysed by NDUFS5 [PMID 7180843, 10453733, 11047755, 19185523, 19185524]; NDUFS6 [PMID 7180843, 10453733, 11047755, 19185523, 19185524]; NDUFS7 [PMID 7180843, 10453733, 11047755, 19185523, 19185524]; NDUFS8 [PMID 7180843, 10453733, 11047755, 19185523, 19185524]; NDUFV1 [PMID 7180843, 10453733, 11047755, 19185523, 19185524]; NDUFV2 [PMID 7180843, 10453733, 11047755, 19185523, 19185524]; NDUFV3 [PMID 7180843, 10453733, 11047755, 19185523, 19185524]; PANK1 [PMID 1121274, 1679347, 3194209, 6378901, 8241273, 12654921]; PANK2 [PMID 1121274, 1679347, 3194209, 6378901, 8241273, 12654921]; PANK3 [PMID 1121274, 1679347, 3194209, 6378901, 8241273, 12654921]; PANK4 [PMID 1121274, 1679347, 3194209, 6378901, 8241273, 12654921]; PECR [PMID 4452359, 6137188, 7567999, 7834997, 8962082, 11750882]; PFKL [PMID 340460, 2115809, 2923620, 3338458, 8401296, 8549872 and 7 more]; PFKM [PMID 340460, 2115809, 2923620, 3338458, 8401296, 8549872 and 7 more]; PFKP [PMID 340460, 2115809, 2923620, 3338458, 8401296, 8549872 and 7 more]; PYCR1 [PMID 3597357, 9214289, 10453733, 11047755]; PYCR2 [PMID 3597357, 9214289, 10453733, 11047755]; PYCR3 [PMID 3597357, 9214289, 10453733, 11047755]; QDPR [PMID 9866202, 10521434, 15263083, 16489927, 16511074]; SLC16A3 [PMID 2296157, 6487654, 7835905, 8476015, 9425115, 9508842 and 9 more]; SLC16A7 [PMID 2296157, 6487654, 7835905, 8476015, 9425115, 9508842 and 9 more]; SLC16A8 [PMID 2296157, 6487654, 7835905, 8476015, 9425115, 9508842 and 9 more]; SLC25A21 [PMID 2160277, 11083877]; SLC32A1 [PMID 12586697, 12750892, 15383652]; SLC7A9 [PMID 2296157, 6487654, 12616643, 12739169, 15987839].
ALDH7A1 catalyses a step that precedes the step catalysed by TUBA8 [PMID 7775433, 11356164, 12654921]; TUSC3 [PMID 7180843, 10453733, 11047755, 19185523, 19185524]; UEVLD [PMID 2296157, 2440048, 6487654, 11377399, 15240094, 15987839]; UQCR10 [PMID 10453733, 11047755]; UQCR11 [PMID 10453733, 11047755]; UQCRB [PMID 10453733, 11047755]; UQCRC1 [PMID 10453733, 11047755]; UQCRC2 [PMID 10453733, 11047755]; UQCRFS1 [PMID 10453733, 11047755]; UQCRH [PMID 10453733, 11047755]; UQCRQ [PMID 10453733, 11047755].
ALDH7A1 controls consumption of (R)-lactaldehyde [PMID 2296157, 6487654, 15987839]; (S)-lactaldehyde [PMID 2296157, 6487654, 15987839]; 20-oxoleukotriene B4(1-) [PMID 9799565, 9862787, 11368003]; 3-aminopropanal [PMID 12586697]; 3alpha,7alpha,12alpha-trihydroxy-5beta-cholestan-26-oic acid [PMID 1591235]; 3alpha,7alpha-dihydroxy-5beta-cholestan-26-al [PMID 8155713, 9538213, 11182138]; 3alpha,7alpha-dihydroxy-5beta-cholestan-26-oic acid [PMID 8155713, 9538213, 11182138]; 4-acetamidobutanal; IDP(3-) [PMID 15652174, 16752921, 17095758]; ITP(3-) [PMID 15652174, 16752921, 17095758]; L-2-aminoadipate(1-) [PMID 2160277]; L-allysine [PMID 2160277]; acetaldehyde [PMID 12616643]; acetoacetyl-[acp] [PMID 4452359, 6137188, 7567999, 7834997, 8962082, 11750882]; decanoyl-CoA(4-) [PMID 12654921]; ferricytochrome c [PMID 10453733, 11047755]; glycolaldehyde [PMID 11434452]; imidazole-4-acetaldehyde [PMID 2071588]; indol-3-ylacetaldehyde [PMID 9884322, 18983992, 18983993]; isocitrate(3-) [PMID 9866202, 10521434, 16489927]; oxalatosuccinate(3-) [PMID 9866202, 10521434, 16489927]; perillyl aldehyde; trans-dec-2-enoyl-CoA(4-) [PMID 12654921]; ubiquinol-10 [PMID 10453733, 11047755].
ALDH7A1 controls production of (R)-lactate [PMID 2296157, 6487654, 15987839]; (S)-lactate [PMID 2296157, 6487654, 15987839]; 20-oxoleukotriene B4(1-) [PMID 9799565, 9862787, 11368003]; 3alpha,7alpha,12alpha-trihydroxy-5beta-cholestan-26-oic acid [PMID 1591235]; 3alpha,7alpha-dihydroxy-5beta-cholestan-26-al [PMID 8155713, 9538213, 11182138]; 3alpha,7alpha-dihydroxy-5beta-cholestan-26-oic acid [PMID 8155713, 9538213, 11182138]; 4-acetamidobutanoate; IDP(3-) [PMID 15652174, 16752921, 17095758]; ITP(3-) [PMID 15652174, 16752921, 17095758]; L-2-aminoadipate(1-) [PMID 2160277, 16491085, 19885858]; L-allysine [PMID 2160277]; acetate [PMID 12616643]; acetoacetyl-[acp] [PMID 4452359, 6137188, 7567999, 7834997, 8962082, 11750882]; beta-alanine [PMID 12586697]; coenzyme Q10 [PMID 10453733, 11047755]; decanoyl-CoA(4-) [PMID 12654921]; ferrocytochrome c [PMID 10453733, 11047755]; glycolate [PMID 11434452]; imidazol-4-ylacetate [PMID 2071588]; indole-3-acetate [PMID 9884322, 18983992, 18983993]; isocitrate(3-) [PMID 9866202, 10521434, 16489927]; oxalatosuccinate(3-) [PMID 9866202, 10521434, 16489927]; perillic acid; trans-dec-2-enoyl-CoA(4-) [PMID 12654921].